Biosynthesis of emodin, monodictyphenone, shamixanthone in Aspergillus nidulans FGSC A4

Organism: Aspergillus nidulans FGSC A4 (NCBI taxon 227321)
Biosynthetic class: PKS, Iterative type I
Locus: BN001308.1, positions 4379755-4404005. Evidence linking the locus to the compound: Knock-out studies; Enzymatic assays; Gene expression correlated with compound production
Annotation: completeness complete, quality questionable.

Compounds
- emodin: C15H10O5, 270.0528 Da; SMILES CC1=CC(=C2C(=C1)C(=O)C3=CC(=CC(=C3C2=O)O)O)O; bioactivity: inhibitor; database ids pubchem:3220
- monodictyphenone: C15H12O6, 288.0634 Da; SMILES CC1=CC(C(O)=O)=C(C(=O)C2=C(O)C=CC=C2O)C(O)=C1; database ids npatlas:NPA016280, pubchem:16114922
- shamixanthone: C25H26O5, 406.1780 Da; SMILES CC(C)=CCC1=CC=C(O)C2=C1OC1=C(C2=O)C2=C(OC[C@H]([C@@H]2O)C(C)=C)C(C)=C1; bioactivity: inhibitor; database ids npatlas:NPA013991, pubchem:15596091

In the presence of an out-of-cluster prenyltransferases, shamixanthone can be produced

Genes, in cluster order
- ANIA_10023 (CBF90088.1; 446 aa, - strand): conserved hypothetical protein
- ANIA_10044 (CBF90090.1; 265 aa, - strand): toxin biosynthesis protein, putative (AFU_orthologue; AFUA_4G14520)
- ANIA_10038 (CBF90092.1; 210 aa, + strand): hypothetical protein. predicted role: biosynthetic, additional; domains GST_C
- ANIA_10035 (CBF90094.1; 575 aa, - strand): conserved hypothetical protein. predicted role: biosynthetic, additional; domain order AMP-binding
- ANIA_10022 (CBF90095.1; 383 aa, - strand): conserved hypothetical protein
- ANIA_00150 (CBF90097.1; 1806 aa, - strand): hypothetical protein similar to polyketide synthase (Broad). predicted role: biosynthetic; domain order SAT - PKS_KS(Iterative-KS) - PKS_AT - PT - PP-binding
- ANIA_00149 (CBF90099.1; 307 aa, + strand): metallo-beta-lactamase domain protein, putative (AFU_orthologue; AFUA_4G14570). predicted role: biosynthetic, additional
- ANIA_00148 (CBF90101.1; 435 aa, + strand): Putative Zn(II)2Cys6 transcription factor (Eurofung)
- ANIA_00147 (CBF90103.1; 521 aa, + strand): conserved hypothetical protein. predicted role: other
- ANIA_00146 (CBF90105.1; 265 aa, + strand): oxidoreductase, putative (Eurofung). predicted role: biosynthetic, additional; domain order PKS_KR
- ANIA_10049 (CBF90107.1; 214 aa, + strand): conidial pigment biosynthesis scytalone dehydratase (Eurofung)
- ANIA_10021 (CBF90109.1; 479 aa, + strand): toxin biosynthesis regulatory protein AflJ, putative (AFU_orthologue; AFUA_4G14550). predicted role: biosynthetic, additional

Assembly line
Module 1 on ANIA_00150 (PKS modular): ketosynthase - acyltransferase - product_template - ACP - ACP. iterative

References: PMID 19448638, PMID 20139316, PMID 21351751, PMID 22730213, PMID 22909031, PMID 23848338